A biochemical reaction

Equation
beta-Alanyl-L-arginine + H2O <=> beta-Alanine + Amino acid(Arg-)

Compounds
- H2O (C00001, H2O)
- beta-Alanine (C00099, C3H7NO2)
- Amino acid(Arg-) (C02385, C6H14N4O2)
- beta-Alanyl-L-arginine (C05340, C9H19N5O3)

Substrate-product pairs
- Amino acid(Arg-) / beta-Alanyl-L-arginine (RC00064)
- beta-Alanine / beta-Alanyl-L-arginine (RC00090)

Pathways
- beta-Alanine metabolism (map00410)
- Metabolic pathways (map01100)

The reaction described above: beta-alanyl-L-arginine hydrolase
KEGG reaction R03935

Enzymes
- Xaa-Arg dipeptidase (EC 3.4.13.4)

Cross-references
- RHEA: 59619
